Pathway figure: Regulation of circulating endocannabinoids associated with cancer and metastases in mice and humans
Paper: Regulation of circulating endocannabinoids associated with cancer and metastases in mice and humans. Sebastian Sailler, et al. Oncoscience. 2014;1(4):272-282. PMC4278301, F1
Automatic matches of the figure's words to Homo sapiens gene names (unchecked): PC, PTPN22, GDE1, FAAH, NAAA
Automatic matches of the figure's words to Mus musculus gene names (unchecked): pc, Ptpn22, oh, Gde1, Faah, Naaa

Caption: The first reaction of the NAE-synthesis is the N-acylation of phosphatidylethanolamine (PE), which is catalyzed by N-acyltransferase (NAT). The most important second step is a phospholipase (PDL)-type hydrolysis of the resultant N-acylethanolamine-phosphatidylethanolamine (NAPE-PE) by the NAPE-PLD leading to the formation of the NAEs, N-arachidonoylethanolamide, N-palmitoylethanolamide, and N-oleoylethanolamide and a related substance, N-arachidonoyldopamine (NADA). Other suggested pathways are a two-step process involving a PLC-like hydrolysis of N-arachidonoyl-PE with subsequent dephosphorylation of anandamide phosphate by PTPN22 and the double-deacylation of NAPE by α/β-hydrolase 4 (Abh4) with subsequent hydrolysis of the phosphodiester bond of the resultant glycero-phospho-NAE (GP-NAE) by glycerophosphodiester phosphodiesterase 1 (Gde1). The major pathway for the biosynthesis of 2-AG involves sequential hydrolysis of arachidonic acid-containing inositol phospholipids by PLC and diacylglycerol lipase (DAGL). The degradation of the NAEs as well as 2-AG is catalyzed by the N-acylethanolamine-hydrolyzing amidase (NAAA), fatty acid amide hydrolase (FAAH) and monoacylglycerol lipase (MAGL), respectively, and results in arachidonic acid.
